Possible Homo sapiens genes, matched automatically to the figure's text: BRCA1, ATM, CHEK2, ATR, CCDC6
Possible Mus musculus genes, matched automatically to the figure's text: Brca1, Atm, Chek2, Atr, Mre11a, Ccdc6

Caption: Synthetic lethality of PARP-inhibitors in HR-deficient tumors. Several stress can generate the single strand breaks (SSBs) that are repaired by poly(ADP-ribose) polymerases (PARPs) through the BER pathway. PARP inhibition prevent the repair of SSBs, resulting in the generation of double strand breaks (DSBs). The DSBs are repaired in cells through the functional HR-mediated DNA repair pathway, but in the presence of impaired HR pathway the DSBs cannot be effectively repaired resulting in DSB accumulation, genomic instability, and cell death.
Paper: Identification of Novel Biomarkers of Homologous Recombination Defect in DNA Repair to Predict Sensitivity of Prostate Cancer Cells to PARP-Inhibitors. Daniela Criscuolo, et al. Int J Mol Sci. 2019 Jun;20(12):3100. PMC6627216, F1
Pathway figure: Synthetic lethality of PARP-inhibitors in HR-deficient tumors
